Protein: Npm1 (nucleophosmin 1)
Organism: Mus musculus
Source: PhosphoSitePlus regulatory sites
Protein type: Nucleolus; Oncoprotein; RNA-binding; Translation
UniProt: Q61937

Modified sites with a known effect (7):
- K27 acetylation: GCELKADkDYHFKVD | domain Nucleoplasmin | function: molecular association, regulation; intracellular localization | protein binding: MDM2 (disrupted) | note: Deacetylation of NPM1 at K27 and K54 leads to release of NPM from nucleoli and its association with HDM2. As a result HDM2-mediated proteasomal degradation of p53 is inhibited | PMID 33495326
- S48 phosphorylation: QLSLRTVsLGAGAKD | domain Nucleoplasmin | function: protein conformation | PMID 24616519
- K54 acetylation: VSLGAGAkDELHIVE | domain Nucleoplasmin | function: molecular association, regulation; intracellular localization | protein binding: MDM2 (disrupted) | note: Deacetylation of NPM1 at K27 and K54 leads to release of NPM from nucleoli and its association with HDM2. As a result HDM2-mediated proteasomal degradation of p53 is inhibited | PMID 33495326
- S88 phosphorylation: MSVQPTVsLGGFEIT | domain Nucleoplasmin | function: protein conformation | PMID 24616519
- T95 phosphorylation: SLGGFEItPPVVLRL | domain Nucleoplasmin | function: protein conformation | PMID 24616519
- S125 phosphorylation: AVEEDAEsEDEDEED | function: intracellular localization; protein conformation; phosphorylation | process: carcinogenesis, induced; cell motility, induced; cell growth, induced; apoptosis, inhibited; signaling pathway regulation | note: induces ERK phosphorylation and NFKB translocation thus inducing ERK/NF-K? signaling | PMID 24616519; 32606971
- T198 phosphorylation: VKKSVRDtPAKNAQK | function: molecular association, regulation; intracellular localization | process: cell cycle regulation; RNA splicing, altered; cytoskeletal reorganization | protein binding: ROCK2 (induced) | other binding: RNA (induced) | note: centrosome duplication | PMID 16376875; 17015463; 19933848
